A KEGG ortholog group

Functional classification:
* KEGG Orthology (KO) > Brite Hierarchies > Protein families: metabolism > Peptidases and inhibitors
* Peptidases and inhibitors > Peptidase inhibitors > Family I4: serpin family

Name of this ortholog: serpin B11/12
KEGG ortholog K13966
Symbol: SERPINB11_12

Genes in model organisms:
* Homo sapiens (human): SERPINB12, SERPINB11
* Mus musculus (house mouse): Serpinb11, Serpinb12
* Rattus norvegicus (rat): Serpinb11, Serpinb12

Cross-references:
* GO: 0004867

References:
* Askew DJ et al. SERPINB11 is a new noninhibitory intracellular serpin. Common single nucleotide polymorphisms in the scaffold impair conformational change. J Biol Chem 282:24948-60 (2007) doi:10.1074/jbc.M703182200
* Askew YS et al. SERPINB12 is a novel member of the human ov-serpin family that is widely expressed and inhibits trypsin-like serine proteinases. J Biol Chem 276:49320-30 (2001) doi:10.1074/jbc.M108879200
